Organism: Pseudomonas aeruginosa PAO1
Location: Cytoplasmic
General function: iron-sulfur cluster assembly, protein maturation
Specific function: iron-sulfur cluster binding, 4 iron, 4 sulfur cluster binding, iron ion binding

Gene Ontology
Function: iron-sulfur cluster binding; 4 iron, 4 sulfur cluster binding; iron ion binding
Process: iron-sulfur cluster assembly; protein maturation

Protein: NfuA (nfuA, PA1847); also called yhgI